Lipoprotein biosynthesis (N-acyl transfer) in Pseudomonas aeruginosa (strain LESB58)

Class: Protein modification

Member: Apolipoprotein N-acyltransferase, gene lnt (PLES_09911), UniProt B7V9D2, EC 2.3.1.269
  N-terminal S-1,2-diacyl-sn-glyceryl-L-cysteinyl-[lipoprotein] + a glycerophospholipid = N-acyl-S-1,2-diacyl-sn-glyceryl-L-cysteinyl-[lipoprotein] + a 2-acyl-sn-glycero-3-phospholipid + H(+) [RHEA:48228]
  Location: Cell inner membrane; Multi-pass membrane protein
  Evidence for the pathway: by sequence model
